Regulon: ScrR regulon
Species: Azotobacter vinelandii AvOP
Database: RegPrecise 3
Biological process: Sucrose utilization
Effector: Sucrose
Regulator family: LacI
Regulator locus tag: Avin_51820
Regulog: ScrR - Pseudomonadaceae
Regulator type: Transcription factor
Regulation mode: repressor
Size: 3 genes in 2 operons
Method: comparative genomics reconstruction; positions are relative to the first gene's start codon

Regulated operons:
- scrY. Site: TTGAGGTAACGTTAACATCG at -241 (score 5.2). Genes: scrY (Avin_51790): Sucrose-specific outer membrane porin.
- cscB-cscA. Site: CGATGTTAACGTTACCTCAA at -42 (score 5.2). Genes: cscB (Avin_51800): Sucrose permease, major facilitator superfamily; cscA (Avin_51810): Sucrose-6-phosphate hydrolase (EC 3.2.1.26).
